MNXR197467: reaction in the MetaNetX namespace

Reaction: 2 emodin (MNXM11485) + 2 H(+) (MNXM1) = hypericin (MNXM1368708) + 2 H2O (WATER)
Mass and charge balanced.
EC numbers: 4.1.99

The same reaction in each source database:
- MetaCyc RXN-13546: 2 emodin => hypericin + 2 H2O
